Glycerol degradation via glycerol kinase pathway in Streptococcus agalactiae serotype Ia (strain ATCC 27591 / A909 / CDC SS700)

Class: Polyol metabolism

Sub-pathway: sn-glycerol 3-phosphate from glycerol
Step 1 of 1: Glycerol kinase, gene glpK (SAK_0345), UniProt Q3K3A6, EC 2.7.1.30
  glycerol + ATP = sn-glycerol 3-phosphate + ADP + H(+) [RHEA:21644]
  Regulation: Activated by phosphorylation and inhibited by fructose 1,6-bisphosphate (FBP).
  Function: Key enzyme in the regulation of glycerol uptake and metabolism. Catalyzes the phosphorylation of glycerol to yield sn-glycerol 3-phosphate.
  Evidence for the pathway: by sequence model
